Relations of Homo sapiens GFPT1 in Comparative Toxicogenomics Database, through Pathway Commons
This database curates links between chemicals and genes. Its gene-to-gene pairs are inferred by rule, often only because both genes are linked to the same chemical, so the cited papers may not show a direct effect.

GFPT1 has its expression controlled by FGF2 [PMID 37664457]; NOG [PMID 27188386].
GFPT1 has its state changed by AQP7 [PMID 11972053, 32406909]; AQP9 [PMID 11972053, 19341753, 32406909]; AS3MT [PMID 28537708, 32406909]; CTSL [PMID 23968587, 32406909]; GSTO1 [PMID 16930657, 32406909]; OGA; PNP [PMID 12928150, 19248796, 32406909]; SLCO1B1 [PMID 16479312, 32406909].
GFPT1 is affected by 17beta-hydroxy-5alpha-androstan-3-one [PMID 29581250]; 2,2',4,4'-Tetrabromodiphenyl ether [PMID 19095052, 31675489]; 4,4'-sulfonyldiphenol [PMID 31945527, 34186270]; Bisphenol B [PMID 34186270]; CGP 52608 [PMID 28238834]; Copper [PMID 20971185]; Delta(9)-tetrahydrocannabinol [PMID 29691375]; FR900359 [PMID 37730182]; N(alpha)-methyl-L-tryptophan [PMID 31054353]; T-2 toxin [PMID 31863870]; Zinc deficiency [PMID 18593933]; aflatoxin B1 [PMID 27153756]; all-trans-retinoic acid [PMID 15498508]; aristolochic acid A [PMID 33212167]; arsenite(3-) [PMID 32406909]; benzatropine [PMID 34122009]; benzo[a]pyrene [PMID 20064835, 21715664, 26238291]; benzo[a]pyrene diol epoxide I [PMID 19150397, 20018196]; bisphenol A [PMID 30903817, 31675489, 34186270, 37567409]; bisphenol F [PMID 34186270]; cadmium atom [PMID 35301059]; cisplatin [PMID 19561079]; cyclosporin A [PMID 19770486, 20106945, 21632981, 25562108, 27989131]; dorsomorphin [PMID 27188386]; enzyme inhibitor [PMID 23301498].
GFPT1 is affected by formaldehyde [PMID 27664576]; hydroquinone [PMID 31256213]; ivermectin [PMID 32959892]; lead(0) [PMID 28903495]; methyl methanesulfonate [PMID 23649840]; methylmercury chloride [PMID 28001369]; nickel atom [PMID 24768652, 25583101]; paracetamol [PMID 29067470, 33387578]; perfluorooctanoic acid [PMID 23978341, 26879310, 36326898]; phenylmercury acetate [PMID 26272509, 27188386]; quercetin [PMID 35688186]; ribonucleotide; sodium arsenite [PMID 28595984, 34032870]; sunitinib [PMID 31533062]; tamibarotene [PMID 15498508]; tamoxifen [PMID 15604281]; testosterone [PMID 33359661]; thapsigargin [PMID 22378314, 29453283]; theophylline [PMID 16083514]; tunicamycin [PMID 22378314, 29453283]; valproic acid [PMID 23179753, 29154799].
GFPT1 is in a complex with G3BP1; RORA.